Peroxisomal PEX13-PEX14 docking complex
Organism: Homo sapiens
Complex Portal accession: CPX-10021
Assembly: Heterodimer

Facilitates the peroxoisomal-membrane docking of cargo-loaded, peroxisomal targeting signal type 1 (PTS1) and PTS2 proteins. Proteins designated for peroxisomes are synthezised on cytosolic ribosomes and are recognised by the receptor PEX5 (P50542) via their PTS1 or PTS2 region. The receptor-cargo-complexes bind to the docking-complex at the peroxisomal membrane. It is assumed that the binding between the docking complex and cargo-loaded receptors leads to the formation of a transient pore.

Properties: Upon cargo binding, PEX5 exposes an intrinsically disordered region (IDR), which interacts with PEX13 and PEX14.. PEX13 contains a series of conserved Tyr-Gly (YG) repeats within its own IDR. The YG domains of multiple PEX13 molecules of opposite transmembrane orientations may form a meshwork in the peroxisomal membrane resulting in an aqueous conduit through which PEX5 could deliver folded proteins into peroxisomes. Alternatively, PEX5-cargo protein complexes could phase separate with PEX13 or PEX14 through interactions between their IDRs to form condensates that create conduits for cargo release into the peroxisome matrix.

Gene Ontology: peroxisomal importomer complex (GO:1990429); protein import into peroxisome matrix, docking (GO:0016560); peroxisomal membrane (GO:0005778)

Components:
- PEX14 (Peroxisomal membrane protein PEX14, UniProt O75381), 1 copy
- PEX13 (Peroxisomal membrane protein PEX13, UniProt Q92968), 1 copy

Disease: A peroxisomal disorder arising from a failure of protein import into the peroxisomal membrane or matrix. The peroxisome biogenesis disorders (PBD group) are genetically heterogeneous with at least 14 distinct genetic groups as concluded from complementation studies. Include disorders are: Zellweger syndrome (ZWS), neonatal adrenoleukodystrophy (NALD), infantile Refsum disease (IRD), and classical rhizomelic chondrodysplasia punctata (RCDP). ZWS, NALD and IRD are distinct from RCDP and constitute a clinical continuum of overlapping phenotypes known as the Zellweger spectrum (PBD-ZSS) [MIM:614887] [MIM:614883].; A fatal peroxisome biogenesis disorder belonging to the Zellweger disease spectrum and clinically characterized by severe neurologic dysfunction with profound psychomotor retardation, severe hypotonia and neonatal seizures, craniofacial abnormalities, liver dysfunction, and biochemically by the absence of peroxisomes. Additional features include cardiovascular and skeletal defects, renal cysts, ocular abnormalities, and hearing impairment. Most severely affected individuals with the classic form of the disease (classic Zellweger syndrome) die within the first year of life. [MONDO:0013952][MONDO:0013949]; A peroxisome biogenesis disorder that includes neonatal adrenoleukodystrophy (NALD) and infantile Refsum disease (IRD), two milder manifestations of the Zellweger disease spectrum. The clinical course of patients with the NALD and IRD presentation is variable and may include developmental delay, hypotonia, liver dysfunction, sensorineural hearing loss, retinal dystrophy and vision impairment. Children with the NALD presentation may reach their teens, while patients with the IRD presentation may reach adulthood. The clinical conditions are often slowly progressive in particular with respect to loss of hearing and vision. The biochemical abnormalities include accumulation of phytanic acid, very long chain fatty acids (VLCFA), di- and trihydroxycholestanoic acid and pipecolic acid. [MIM:614885].
Reactome: R-HSA-9033095
Evidence: biological system reconstruction evidence based on inference from background scientific knowledge used in manual assertion (ECO:0005547)
References: PMID 38632234, PMID 20154681, PMID 37165185